cholinesterase, ChoE (choE, PA4921)

Organism: Pseudomonas aeruginosa PAO1
Location: Unknown
General function: lipid metabolic process
Specific function: cholinesterase activity, hydrolase activity, hydrolase activity, acting on ester bonds